Organism: Clostridium nexile DSM 1787
Source: RegPrecise 3
Regulator type: RNA regulatory element
Size: 1 genes in 1 operons
Method: comparative genomics reconstruction; positions are relative to the first gene's start codon

Regulated operons:
Operon ribU
  Element: GGATTCTTCGGGGCA... at -239 (score 113.4)
  ribU (CLONEX_02849): Substrate-specific component RibU of riboflavin ECF transporter

Regulon: FMN regulon
Biological process: Riboflavin biosynthesis
Effector: Flavin mononucleotide
Regulator family: RF00050
Regulog: FMN - Clostridiaceae
